gstr (ZFIN:ZDB-GENE-090507-1)
GO-CAM causal activity model. Organism: Danio rerio.

Annotated activities:
- gstr has glutathione transferase activity [direct assay: PMID 25461745]